Organism: Homo sapiens

Regulation collected from pathway and interaction resources:
1. NR0B2 (Nuclear receptor subfamily 0 group B member 2) activates (majority of sources) or inhibits [this gene product] [BioGRID, DIP, HINT, HPRD, Lit-BM-17, SIGNOR, SignaLink3, Wang; PMID 11668176, 22504882, 11030331, 11030332, 12198243, 14963109, 15723037, 20516075, 21566081, 27486225, 20375098, 21262773, 23331499]
2. NR0B1 (Nuclear receptor subfamily 0 group B member 1) activates [this gene product] [SignaLink3; PMID 12482977, 23331499]
3. FOXL2 (Forkhead box protein L2) activates [this gene product] [SPIKE; PMID 17360647]
4. SIRT1 (NAD-dependent protein deacetylase sirtuin-1) inhibits [this gene product] [SignaLink3; PMID 20375098]
5. Signalling regulators without a cited paper, each acts on [this gene product]: PRKACA [PhosphoSite, iPTMnet]
6. [this gene product] ([this gene product]) induces transcription of [this gene product] [ExTRI, NTNU.Curated, TRRUST, DoRothEA confidence D; PMID 11590139, 11668176, 12853459, 14593077, 18191017, 18628394, 23689136, 8666201]
7. AR (Androgen receptor) induces transcription of [this gene product] [ExTRI, HTRIdb; PMID 21273442, 23689136, 20610535]
8. ESR1 (Estrogen receptor) induces transcription of [this gene product] [DoRothEA-A, ExTRI, HTRI, HTRIdb, NTNU.Curated, PAZAR, TRRUST, DoRothEA confidence A; PMID 16091743, 19376833, 23911789]
9. NR0B2 (Nuclear receptor subfamily 0 group B member 2) represses transcription of [this gene product] [ExTRI, NTNU.Curated; PMID 14593077, 18385139, 20375098]
10. CREB1 (Cyclic AMP-responsive element-binding protein 1) induces transcription of [this gene product] [ExTRI, GEREDB, NTNU.Curated, TRRUST, DoRothEA confidence D; PMID 18191017]
11. ESR2 (Estrogen receptor beta) induces transcription of [this gene product] [HTRI, HTRIdb, DoRothEA confidence D; PMID 19376833]
12. FOXA2 (Hepatocyte nuclear factor 3-beta) induces transcription of [this gene product] [GEREDB, TRRUST, DoRothEA confidence D; PMID 11595170]
13. FOXP3 (Forkhead box protein P3) regulates transcription of [this gene product] [HTRIdb; PMID 20554955]
14. PDX1 (Pancreas/duodenum homeobox protein 1) induces transcription of [this gene product] [ExTRI, KEGG; PMID 12972592]
15. PROX1 (Prospero homeobox protein 1) represses transcription of [this gene product] [JASPAR, TRRUST, DoRothEA confidence A; PMID 19264593]
16. SOX2 (Transcription factor SOX-2) induces transcription of [this gene product] [ExTRI, NTNU.Curated; PMID 24705138]
17. TCF7L1 (Transcription factor 7-like 1) represses transcription of [this gene product] [Pavlidis2021; PMID 24648413]
18. Transcription factors without a cited paper, each regulates transcription of [this gene product]: FOXL2 [TFe, DoRothEA confidence A]
19. hsa-miR-139 targets the mRNA of [this gene product] [miRTarBase; PMID 24204738]
20. hsa-miR-27b targets the mRNA of [this gene product] [miRTarBase; PMID 27809310]
21. hsa-miR-368;hsa-miR-376c targets the mRNA of [this gene product] [miRTarBase; PMID 27049310]
22. Phosphorylation at Ser510 by PRKACA [PhosphoSite]
23. Binding partners, no direction known: CTNNB1 [DIP, HINT, IntAct; PMID 22187462]; EDF1 [HPRD, SPIKE; PMID 12040021, 17145710]; NCOA1 [DIP, HINT, Lit-BM-17; PMID 22504882, 23975195, 15604093]; NCOA2 [DIP, HINT; PMID 22504882, 15707893, 15897460, 21391689, 26553876, 27694446, 31419141, 32631515, 33335203, 35503419]; PPARGC1A [BioGRID, HINT; PMID 20133449, 28363985]; PROX1 [HINT, HPRD, IntAct; PMID 15205472, 16488887]; UBE2I [HINT, SPIKE; PMID 17036045, 19692572]

Intercellular roles and location: intracellular, receptor
SignaLink pathways: Nuclear hormone receptor

Target: NR5A2
Identifier: O00482
Protein name: Nuclear receptor subfamily 5 group A member 2